Subunit: GATA1
Organism: Homo sapiens

Complexes listed under this subunit:
Gata1-Fog1 complex: GATA1, ZFPM1 [Compleat; PMID 15920471]
Gata1-Gfi1b complex: GATA1, GFI1B [Compleat; PMID 15920471]